Organism: Homo sapiens

Complexes listed under this subunit:
- LYL1, [this subunit] [KEGG-MEDICUS]
- [this subunit], TAL1 [PDB; PDB:2ypb]
- MYOD/E12E47: MYOD1, [this subunit] [Compleat, SIGNOR; PMID 9184158]
- Srf-myogenin-E12 complex: SRF, MYOG, [this subunit] [Compleat; PMID 8617811]

Subunit: TCF3